# Cyanidin 3-O-(6-O-malonyl-beta-D-glucoside) + Malonyl-CoA <=> Cyanidin 3-O-3'',6''-O-dimalonylglucoside + CoA
KEGG reaction R07885

## Equation
Cyanidin 3-O-(6-O-malonyl-beta-D-glucoside) + Malonyl-CoA <=> Cyanidin 3-O-3'',6''-O-dimalonylglucoside + CoA

## Compounds
CoA (C00010, C21H36N7O16P3S)
Malonyl-CoA (C00083, C24H38N7O19P3S)
Cyanidin 3-O-(6-O-malonyl-beta-D-glucoside) (C12643, C24H23O14)
Cyanidin 3-O-3'',6''-O-dimalonylglucoside (C16289, C27H25O17)

## Substrate-product pairs
CoA / Malonyl-CoA (RC00004)
Cyanidin 3-O-(6-O-malonyl-beta-D-glucoside) / Cyanidin 3-O-3'',6''-O-dimalonylglucoside (RC00055)

## Pathways
Anthocyanin biosynthesis (map00942)

## Enzymes
(EC 2.3.1.-)

## Orthologs
anthocyanidin 3-O-glucoside-3'',6''-O-dimalonyltransferase (3MaT2, K12932)

## Comment
malonyl-CoA:anthocyanidin 3-O-glucoside-3'',6''-O-dimalonyltransferase
